nanocurcumin
Rattus norvegicus, Comparative Toxicogenomics Database, MeSH C000730654

Interactions in context:
- nanocurcumin inhibits the reaction [Tartrazine results in increased expression of CASP3 mRNA] (PMID 33316931)
- nanocurcumin inhibits the reaction [Tartrazine results in increased expression of CASP9 mRNA] (PMID 33316931)
- nanocurcumin inhibits the reaction [Tartrazine results in decreased expression of and results in decreased activity of CAT protein] (PMID 33316931)
- nanocurcumin inhibits the reaction [Tartrazine results in decreased expression of and results in decreased activity of GPX1 protein] (PMID 33316931)
- nanocurcumin inhibits the reaction [Tartrazine results in increased expression of TP53 mRNA] (PMID 33316931)

Effects on cell and tissue processes:
- nanocurcumin inhibits the reaction [[Tartrazine results in increased negative regulation of catalase activity] which results in decreased expression of and results in decreased activity of CAT protein], in Liver, Kidney (PMID 33316931)
- nanocurcumin inhibits the reaction [[Tartrazine results in increased negative regulation of glutathione peroxidase activity] which results in decreased expression of and results in decreased activity of GPX1 protein], in Liver, Kidney (PMID 33316931)
- nanocurcumin inhibits the reaction [Tartrazine results in increased negative regulation of superoxide dismutase activity], in Liver, Kidney (PMID 33316931)
- nanocurcumin inhibits the reaction [[Tartrazine results in increased response to oxidative stress] which results in decreased abundance of Glutathione], in Blood (PMID 33316931)
- nanocurcumin inhibits the reaction [[Tartrazine results in increased response to oxidative stress] which results in increased abundance of Lipid Peroxides], in Blood (PMID 33316931)
- nanocurcumin inhibits the reaction [[Tartrazine results in increased response to oxidative stress] which results in increased abundance of Malondialdehyde], in Blood (PMID 33316931)
